# Ancitabin hydrochloride
KEGG compound C13112
Also called: Cyclocytidine

Properties:
  Formula: C9H11N3O4. HCl
  Exact mass: 261.0516
  Mol weight: 261.6623

Comment:
  Same as: D01651

Cross-references:
  CAS: 10212-25-6
  PubChem: 585176
  ChEBI: 74843
  NIKKAJI: J268.819K
